2,3,6-trideoxy-L-threo-hexose (cpd23660) in ModelSEED biochemistry

formula C6H12O3, charge 0, mass 132.0; SMILES C[C@@H]1O[C@H](O)CC[C@@H]1O; InChIKey ZCYMCBOUZXAAJG-ZLUOBGJFSA-N

Synonyms: L-rhodinose

MetaCyc CPD-12959

Formed in:
- H2O [inside] + ATP [inside] + 2,3,6-trideoxy-L-threo-hexose [outside] => ADP [inside] + Phosphate [inside] + H+ [inside] + 2,3,6-trideoxy-L-threo-hexose [inside] (rxn18405, EC 3.6.3.17)